EC 4.4.1.41: (2S)-3-sulfopropanediol sulfolyase

Reaction catalysed:
- (2S)-3-sulfopropanediol = hydroxyacetone + sulfite + H(+)
Other names: DHPS sulfolyase
Comments:
- The enzyme, characterized from the human gut bacterium Bilophila wadsworthia, contains a glycyl radical that is generated by a dedicated activating enzyme via chemistry involving S-adenosyl-L-methionine (AdoMet) and a [4Fe-4S] cluster.
Class: Lyases (EC 4.-.-.-) > Carbon-sulfur lyases (EC 4.4.-.-) > Carbon-sulfur lyases (EC 4.4.1.-)
Rhea reactions: (2S)-3-sulfopropanediol = hydroxyacetone + sulfite + H(+) (RHEA:68604)
Pathways recorded on its proteins:
- Organosulfur degradation; alkanesulfonate degradation (1)

Swiss-Prot proteins (1 in 1 organisms):
- Bilophila wadsworthia (strain 3_1_6): hpsG (E5Y7I4)
